β-carotene biosynthesis (engineered)

Organisms with evidence: Streptomyces griseus, Synechococcus elongatus PCC 7942 = FACHB-805, Phaffia rhodozyma, Myxococcus xanthus, Rhodobacter capsulatus, Arabidopsis thaliana, Narcissus pseudonarcissus, Zea mays, Botryococcus braunii, Rubrivivax gelatinosus, Neurospora crassa, Picosynechococcus sp. PCC 7002, Brevibacterium linens, Chlorobaculum tepidum, Oryza sativa Japonica Group, Candidatus Thiodictyon syntrophicum str. Cad16, Chlorobium phaeobacteroides DSM 266, Pantoea ananatis, Solanum lycopersicum
Source: MetaCyc
The source copy stores no step order; order and directions below are inferred from shared metabolites.

Steps:
1. 2 geranylgeranyl diphosphate => prephytoene diphosphate + diphosphate (EC 2.5.1.32; 2.5.1.32-RXN)
   enzyme: bifunctional phytoene synthase/lycopene cyclase [Streptomyces griseus], encoded by crtB (P54977)
   enzyme: bifunctional phytoene synthase/lycopene cyclase [Synechococcus elongatus], encoded by crtB (Synpcc7942_1984)
   enzyme: bifunctional phytoene synthase/lycopene cyclase [Xanthophyllomyces dendrorhous], encoded by crtYB (Q7Z859)
   enzyme: bifunctional phytoene synthase/lycopene cyclase [Myxococcus xanthus], encoded by crtB (Q50892)
   enzyme: bifunctional phytoene synthase/lycopene cyclase [Rhodobacter capsulatus], encoded by crtB (RCAP_rcc00680)
   enzyme: bifunctional phytoene synthase/lycopene cyclase [Arabidopsis thaliana], encoded by PSY (At5g17230)
   enzyme: bifunctional phytoene synthase/lycopene cyclase [Narcissus pseudonarcissus], encoded by PSY (P53797); located in thylakoid membrane
   enzyme: bifunctional phytoene synthase/lycopene cyclase [Zea mays], encoded by PSY1 (ZEAMMB73_Zm00001d036345)
   enzyme: bifunctional phytoene synthase/lycopene cyclase [Botryococcus braunii], encoded by LOS (A0A142ZC57)
2. prephytoene diphosphate => 15-cis-phytoene + diphosphate (EC 2.5.1.32; RXNARA-8002)
   enzyme: phytoene synthase [Narcissus pseudonarcissus], encoded by PSY (P53797); located in thylakoid membrane
   enzyme: bifunctional phytoene synthase/lycopene cyclase [Streptomyces griseus], encoded by crtB (P54977)
   enzyme: bifunctional phytoene synthase/lycopene cyclase [Synechococcus elongatus], encoded by crtB (Synpcc7942_1984)
   enzyme: bifunctional phytoene synthase/lycopene cyclase [Xanthophyllomyces dendrorhous], encoded by crtYB (Q7Z859)
   enzyme: bifunctional phytoene synthase/lycopene cyclase [Myxococcus xanthus], encoded by crtB (Q50892)
   enzyme: bifunctional phytoene synthase/lycopene cyclase [Rhodobacter capsulatus], encoded by crtB (RCAP_rcc00680)
   enzyme: bifunctional phytoene synthase/lycopene cyclase [Arabidopsis thaliana], encoded by PSY (At5g17230)
   enzyme: bifunctional phytoene synthase/lycopene cyclase [Zea mays], encoded by PSY1 (ZEAMMB73_Zm00001d036345)
3. 15-cis-phytoene + an oxidized unknown electron carrier => all-trans phytofluene + a reduced unknown electron carrier (EC 1.14.99.-; RXN-8023)
   enzyme: all-trans-phytoene desaturase [Rubrivivax gelatinosus], encoded by crtI (Q9JP98)
   enzyme: 15-cis-phytoene desaturase [Neurospora crassa], encoded by al-1 (NCU00552)
4. all-trans phytofluene + an oxidized unknown electron carrier => all-trans-ζ-carotene + a reduced unknown electron carrier (EC 1.14.99.-; RXN-8024)
   enzyme: all-trans phytofluene desaturase [Neurospora crassa], encoded by al-1 (NCU00552)
   enzyme: phytofluene desaturase [Rubrivivax gelatinosus], encoded by crtI (Q9JP98)
5. all-trans-ζ-carotene + an oxidized unknown electron carrier => all-trans neurosporene + a reduced unknown electron carrier (EC 1.14.99.30; RXN-8022)
   enzyme: all-trans-ζ-carotene desaturase [Rubrivivax gelatinosus], encoded by crtI (Q9JP98)
   enzyme: all-trans-ζ-carotene desaturase [Myxococcus xanthus], encoded by crtIb (Q02861)
   enzyme: ζ-carotene desaturase [Neurospora crassa], encoded by al-1 (NCU00552)
6. all-trans neurosporene + an oxidized unknown electron carrier => all-trans-lycopene + a reduced unknown electron carrier (RXN-12412)
   enzyme: neurosporene desaturase [Rubrivivax gelatinosus], encoded by crtI (Q9JP98)
   enzyme: neurosporene desaturase [Myxococcus xanthus], encoded by crtIb (Q02861)
   enzyme: all-trans-neurosporene desaturase [Neurospora crassa], encoded by al-1 (NCU00552)
7. all-trans-lycopene => γ-carotene (EC 5.5.1.19; RXN1F-150)
   enzyme: lycopene β-cyclase [Streptomyces griseus], encoded by crtY (Q9EXK5)
   enzyme: lycopene β-cyclase [Xanthophyllomyces dendrorhous], encoded by crtYB (Q7Z859)
   enzyme: lycopene β-cyclase [Synechococcus sp. PCC 7002], encoded by cruA (A5A545)
   enzyme: lycopene β-cyclase [Arabidopsis thaliana], encoded by LYC (At3g10230); located in plastid
   enzyme: lycopene β-cyclase [Brevibacterium linens], encoded by crtYd (Q9KK79) + crtYc (Q9KK78)
   enzyme: lycopene β-monocyclase [Chlorobaculum tepidum], encoded by cruA (Q8KF75)
   enzyme: lycopene β-cyclase [Oryza sativa], encoded by LYCb (Q6YUU2); cofactors: FADH2
   enzyme: lycopene β-cyclase [Candidatus Thiodictyon syntrophicum str. Cad16], encoded by crtY (G3G010)
   enzyme: lycopen β-monocyclase [Chlorobium phaeobacteroides DSM 266], encoded by cruA (A1BDQ4)
   enzyme: lycopene β cyclase [Narcissus pseudonarcissus], encoded by LCY1 (Q40424)
   enzyme: lycopene β-cyclase [Pantoea ananatis], encoded by crtY (P21687)
   enzyme: lycopene β- cyclase [Solanum lycopersicum], encoded by CrtL-b (Q43503)
8. γ-carotene => β-carotene (EC 5.5.1.19; RXN1F-151)
   enzyme: γ-carotene β-cyclase [Oryza sativa], encoded by LYCb (Q6YUU2); cofactors: FADH2
   enzyme: γ-carotene β-cyclase [Arabidopsis thaliana], encoded by LYC (At3g10230); located in plastid
   enzyme: lycopene β cyclase [Narcissus pseudonarcissus], encoded by LCY1 (Q40424)
   enzyme: γ-carotene β-cyclase [Pantoea ananatis], encoded by crtY (P21687)
   enzyme: γ-carotene β-cyclase [Streptomyces griseus], encoded by crtY (Q9EXK5)
   enzyme: γ-carotene β- cyclase [Solanum lycopersicum], encoded by CrtL-b (Q43503)
   enzyme: γ-carotene β-cyclase [Brevibacterium linens], encoded by crtYd (Q9KK79) + crtYc (Q9KK78)
   enzyme: γ-carotene β-cyclase [Xanthophyllomyces dendrorhous], encoded by crtYB (Q7Z859)
   enzyme: γ-carotene β-cyclase [Synechococcus sp. PCC 7002], encoded by cruA (A5A545)
   enzyme: γ-carotene β-cyclase [Chlorobium phaeobacteroides DSM 266], encoded by cruB (A1BCY2)

Genes (17): crtB, crtYB, PSY, PSY1, LOS, crtI, al-1, crtIb, crtY, cruA, LYC, crtYd, crtYc, LYCb, LCY1, CrtL-b, cruB

Identifier: PWY-7393
Synonyms: β-carotene biosynthesis (engineered); Golden Rice
Pathway class: C40 Carotenoid Biosynthesis
Sub-pathways: trans-lycopene biosynthesis I; beta-carotene biosynthesis
Linked pathways: geranylgeranyl diphosphate -> geranylgeranyl diphosphate biosynthesis
Expected taxonomic range: Viridiplantae; Bacteria
Expected taxonomic range: Viridiplantae; Bacteria
Key reactions: phytoene desaturase (lycopene-forming); phytoene desaturase (lycopene-forming)
